ModelSEED model template for Gram-negative bacteria, version 7. Each reaction is followed by the functional roles that bring it into a model.

H2O + Acetamide => NH3 + Acetate (rxn00231; conditional)
  requires: Aliphatic amidase amiE (EC 3.5.1.4)
ATP + NH3 + Undecaprenyl-diphospho-N-acetylmuramoyl-(N-acetylglucosamine)-L-alanyl-D-glutamyl-L-lysyl-D-alanyl-D-alanine => ADP + Phosphate + H+ + Undecaprenyl-diphospho-N-acetylmuramoyl-(N-acetylglucosamine)-L-alanyl-D-glutaminyl-L-lysyl-D-alanyl-D-alanine (rxn03406; conditional)
  requires: Glutamine synthetase type I (EC 6.3.1.2)
ATP + NH3 + Undecaprenyl-diphospho-N-acetylmuramoyl--N-acetylglucosamine-L-ala-D-glu-meso-2-6-diaminopimeloyl-D-ala-D-ala => ADP + Phosphate + H+ + Undecaprenyl-diphospho-N-acetylmuramoyl-(N-acetylglucosamine)-L-alanyl-D-glutaminyl-meso-2,6-diaminopimeloyl-D-alanyl-D-alanine (rxn03409; conditional)
  requires: Glutamine synthetase type I (EC 6.3.1.2)
H2O + Cyanate => Carbamate (rxn05063; conditional)
NH3 [extracellular] <=> NH3 [cytosol] (rxn05466; universal)
  requires: Ammonium transporter OR (Ammonium transporter family AND cation transporters (Na(+), K(+), Ca(2+), NH4(+), etc.) AND Putative ammonium transporter MJ1343 AND Ammonia permease AND Ammonia transporter AND ammonium transporter family protein)
NADH [cytosol] + H+ [cytosol] + Nitrous oxide [extracellular] => H2O [cytosol] + NAD [cytosol] + N2 [extracellular] (rxn11937; conditional)
  requires: Nitrous-oxide reductase (EC 1.7.99.6)
H2O + Allantoin <=> Allantoate (rxn01748; conditional)
  requires: Allantoinase (EC 3.5.2.5)
H+ [extracellular] + Nitrite [extracellular] <=> H+ [cytosol] + Nitrite [cytosol] (rxn05625; conditional)
  requires: formate/nitrite transporter family protein OR Nitrate/nitrite transporter OR Formate/nitrite family of transporters OR Nitrate/nitrite transporter NarK OR Nitrate/nitrite transporter NarK/U OR Nitrate/nitrite transporter NarT OR Nitrate/nitrite transporter NarU OR Nitrate/nitrite transporter NarK/U 1 OR Nitrate transporter NasA OR Nitrite transporter NirC OR Nitrate/nitrite transporter CHU_1319, NarK/U family
H+ [extracellular] + Nitrate [extracellular] => H+ [cytosol] + Nitrate [cytosol] (rxn05627; conditional)
  requires: Nitrate/nitrite transporter OR Nitrate/nitrite transporter NarK OR Nitrate/nitrite transporter NarK/U OR Nitrate/nitrite transporter NarT OR Nitrate/nitrite transporter NarU OR Nitrate/nitrite transporter NarK/U 1 OR Nitrate transporter NasA OR Nitrate/nitrite transporter CHU_1319, NarK/U family OR Uncharacterized MFS-type transporter MSMEG_0433, NarK/U family
Urea [extracellular] <=> Urea [cytosol] (rxn05667; conditional)
  requires: Eukaryotic-type low-affinity urea transporter OR Urea channel UreI
H+ [extracellular] + Allantoin [extracellular] <=> H+ [cytosol] + Allantoin [cytosol] (rxn05682; conditional)
  requires: Cytosine/purine/uracil/thiamine/allantoin permease family protein OR Allantoin permease

The pathway above is Nitrogen Metabolism.